Parkinson
Organism: Homo sapiens
SIGNOR pathway: SIGNOR-PDView

Parkinson disease (PD) is a neurodegenerative disorder, whose clinical manifestations include resting tremor, muscular rigidity and akinesia. PD is associated to the selective degeneration and death of dopaminergic neurons and is characterized by the deposition of abnormal protein aggregates called "Lewy bodies" in the surviving dopaminergic neurons. Alpha-synuclein is a major protein component of Lewy bodies and is found to be mutated or over-expressed in patients with PD. Other proteins that have been found to be mutated or over-expressed in PD are: Parkin, it is an E3 ubiquitin ligase that, in normal condition, ubiquitinates alpha-synuclein with its consequent proteasome-dependent degradation, mutations in Parkin gene lead to accumulation of alpha-synuclein; UCH-L1 is an Ubiquitin hydrolase that generates Ubiquitin monomers, necessary for the degradation of alpha-synuclein, mutant forms of UCH-L1 result in accumulation of alpha-synuclein; Mutations in DNAJC14 genes are associated with increased level of oxidative stress that predispose neurons to precipitate alpha-synuclein.

Causal relations, from stimulus to outcome:
1. UCHL1 (Ubiquitin carboxyl-terminal hydrolase isozyme L1) up-regulates the quantity of UBC by cleavage.
  Evidence (PMID 9521656; Homo sapiens): These data suggest that the physiological role of UCH is to hydrolyze small adducts of ubiquitin and to generate free monomeric ubiquitin from ubiquitin proproteins, but not to deubiquitinate ubiquitin-protein conjugates or disassemble polyubiquitin chains
2. LRRK2 (Leucine-rich repeat serine/threonine-protein kinase 2) up-regulates LRRK2 by phosphorylation at Thr2031 (CCRMGIKtSEGTPGF), Thr1969 (DKASLTRtLQHRIAL), Thr2035 (GIKTSEGtPGFRAPE), Ser2032 (CRMGIKTsEGTPGFR), Thr1967 (QQDKASLtRTLQHRI).
  Evidence (PMID 20595391; Homo sapiens, neuron): Three putative autophosphorylation sites (thr-2031, ser-2032, and thr-2035) have been identified within the activation segment of the lrrk2 kinase domain based on sequence homology to mixed-lineage kinases. Phosphorylation at one or more of these sites is critical for the kinase activity of lrrk2.
  Evidence (PMID 19824698; Homo sapiens, neuron): We identified ser1403, thr1404, thr1410, thr1491 located within the roc domain, as well as thr1967 and thr1969 in the kinase domain, as the autophosphorylation sites. Substitution of thr1967, an autophosphorylation site located within the kinase domain, to ala caused a significant decrease in the kinase activity
  Evidence (PMID 19824698; Homo sapiens, neuron): We identified ser1403, thr1404, thr1410, thr1491 located within the roc domain, as well as thr1967 and thr1969 in the kinase domain, as the autophosphorylation sites. substitution of thr1969 located in close proximity to thr1967 had little effect on its kinase activity
3. LRRK2 acts, with unknown effect, on LRRK2 by phosphorylation at Ser1403 (AGREEFYsTHPHFMT), Thr1404 (GREEFYStHPHFMTQ), Thr1410 (STHPHFMtQRALYLA).
  Evidence (PMID 19824698; Homo sapiens, neuron): We identified ser1403, thr1404, thr1410, thr1491 located within the roc domain, as well as thr1967 and thr1969 in the kinase domain, as the autophosphorylation sites.
4. LRRK2 down-regulates LRRK2 by phosphorylation at Thr1491 (DYHFVNAtEESDALA).
  Evidence (PMID 19824698; Homo sapiens, neuron): We identified ser1403, thr1404, thr1410, thr1491 located within the roc domain, as well as thr1967 and thr1969 in the kinase domain, as the autophosphorylation sites. eduction in the gtp-bound form of lrrk2 caused by t1491d mutation might have lowered the kinase activity, implicating the autophosphorylation of the roc domain in a negative feedback regulation of the kinase activity of lrrk2.
5. LRRK2 up-regulates AKT1 by phosphorylation at Ser473 (RPHFPQFsYSASGTA).
  Evidence (PMID 24916379; Homo sapiens, neuron): Expression of wild-type LRRK2 promoted neuronal survival against apoptosis through activation of the downstream effector, Akt by phosphorylation of Ser473. Phosphorylated Akt in turn inhibited FOXO 1 signaling
  Evidence (PMID 21658387; Homo sapiens, neuron): A knockdown experiment using intact cells also demonstrated LRRK2-mediated phosphorylation of Akt1 (Ser473), suggesting that Akt1 is a convincing candidate for the physiological substrate of LRRK2.
6. LRRK2 down-regulates the activity of SNCA by phosphorylation at Ser129 (NEAYEMPsEEGYQDY).
  Evidence (PMID 19576176; Homo sapiens): Here we show that full-length Lrrk2 or fragments containing its kinase domain have a significant capacity to phosphorylate recombinant alpha synuclein (Asyn) at serine 129. Such phosphorylated Asyn is the major component of pathological deposits in PD.
7. DNAJC14 (DnaJ homolog subfamily C member 14) down-regulates ROS (stimulus) (indirect).
  Evidence (PMID 15525720; Homo sapiens): Mutations in the gene encoding DJ-1 have also been linked to familial Parkinson's disease. Other studies have suggested that DJ-1 protects cells from oxidative damage, and mutations in DJ-1 may therefore contribute to in- creased levels of oxidative stress.
8. PINK1 (Serine/threonine-protein kinase PINK1, mitochondrial) up-regulates the activity of UBC by phosphorylation at Ser65 (DYNIQKEsTLHLVLR).
  Evidence (PMID 24784582; Homo sapiens, neuron): Ubiquitin is phosphorylated by PINK1 to activate parkin PINK1 phosphorylated ubiquitin at Ser65 both in vitro and in cells
9. PINK1 up-regulates the activity of PRKN by phosphorylation at Ser65 (NCDLDQQsIVHIVQR).
  Evidence (PMID 22724072; Homo sapiens, HEK-293 cell): PINK1 is activated by mitochondrial membrane potential depolarization and stimulates Parkin E3 ligase activity by phosphorylating Serine 65
10. PINK1 up-regulates PRKN by phosphorylation at Ser65 (NCDLDQQsIVHIVQR).
  Evidence (PMID 22724072; Homo sapiens): We show that human pink1 is specifically activated by mitochondrial membrane potential (??m) depolarization, enabling it to phosphorylate parkin at ser(65). We further show that phosphorylation of parkin at ser(65) leads to marked activation of its e3 ligase activity that is prevented by mutation of ser(65) or inactivation of pink1.
11. PINK1 down-regulates the quantity of CYCS.
  Evidence (PMID 20012177; Homo sapiens, neuron): There is a strong cyto-protective role of PINK1 in maintaining mitochondrial homeostasis via different mechanisms. Overexpression of wild-type PINK1 in SH-SY5Y neuroblastoma cells stabilizes respiring mitochondrial networks through various mechanisms that include maintaining mitochondrial membrane potential, reducing basal and neurotoxin-induced ROS, suppression of cytochrome c release, reversal of toxin-induced fission, and suppression of autophagy
12. PINK1 up-regulates HTRA2 by phosphorylation at Ser142 (VPSPPPAsPRSQYNF).
  Evidence (PMID 17906618; Homo sapiens): Htra2 is phosphorylated on activation of the p38 pathway, occurring in a pink1-dependent mannerwe suggest that pink1-dependent phosphorylation of htra2 might modulate its proteolytic activity, thereby contributing to an increased resistance of cells to mitochondrial stress.
13. HTRA2 (Serine protease HTRA2, mitochondrial) down-regulates XIAP by binding.
  Evidence (PMID 11583623; Homo sapiens): Here we report that a serine protease called htra2/omi is released from mitochondria and inhibits the function of xiap by direct binding in a similar way to diablo.
14. PRKN (E3 ubiquitin-protein ligase parkin) destabilizes SNCA by ubiquitination.
  Evidence (PMID 12666095; Homo sapiens, neuron): Parkin is a protein of 465 amino acids, and its structure includes a ubiquitin homologous domain in its N terminus and two RING finger domains in its C terminus. Molecular studies have determined that parkin is an E3 ubiquitin ligase function, implicating parkin in the ubiquitin-proteasome system, and raising the possibility that mutations in the gene lead to loss or diminished function. Three substrates for the ubiquitin-ligase function of parkin have been identified to date.1. A 22kDa glycosolated form of alpha-synuclei 2. Parkin-associated endothelin receptor-like receptor (Pael-R).
15. UBC (Polyubiquitin-C) up-regulates the activity of PRKN by binding.
  Evidence (PMID 26161729; Homo sapiens, neuron): Mechanism of phospho-ubiquitin-induced PARKIN activation PhosphoUb binding leads to straightening of a helix in the RING1 domain, and the resulting conformational changes release the Ubl domain from the PARKIN core; this activates PARKIN Our results show that PINK1-dependent phosphorylation of both parkin and ubiquitin is sufficient for full activation of parkin E3 activity. These findings demonstrate that phosphorylated ubiquitin is a parkin activator.
16. AKT1 (RAC-alpha serine/threonine-protein kinase) down-regulates HTRA2 by phosphorylation at Ser212 (RVRVRLLsGDTYEAV).
  Evidence (PMID 17311912; Homo sapiens): Akt attenuation of the serine protease activity of htra2/omi through phosphorylation of serine 212
17. AKT1 up-regulates the activity of AKT1 by phosphorylation at Ser246 (LSRERVFsEDRARFY), Thr72 (TERPRPNtFIIRCLQ).
  Evidence (PMID 16549426; in vitro): Autophosphorylation of Akt on Thr-72 and Ser-246 appeared to require prior phosphorylation of Akt on Thr-308 and Ser-473. Compared with wild-type Akt, Akt/T72A/S246A mutant exhibited markedly reduced basal Akt kinase activity and response to cellular stimulation by insulin-like growth factor-1, and also conferred less cellular resistance to doxorubicin-induced apoptosis.
18. AKT1 down-regulates the activity of CYCS by phosphorylation at Tyr47 (KTGQAPGySYTAANK).
  Evidence (PMID 32781572; in vitro): Finally, we propose that pro-survival kinase Akt (protein kinase B) is a likely mediator of the S47 phosphorylation of Cytc in the brain.
19. AKT1 down-regulates CASP9 by phosphorylation at Ser196 (KLRRRFSsLHFMVEV).
  Evidence (PMID 15004527; Homo sapiens): Akt phosphorylated recombinant casp9 in vitro on serine-196 and inhibited its protease activity
20. AKT1 down-regulates the activity of CASP9 by phosphorylation at Ser196 (KLRRRFSsLHFMVEV).
  Evidence (PMID 10529400; Homo sapiens, neuron): Akt phosphorylation site found in human caspase-9 is absent in mouse caspase-9BAD phosphorylation by Akt is an essential step for growth factor-mediated inhibition of caspase activation
  Evidence (PMID 9812896; in vitro): Akt phosphorylated recombinant casp9 in vitro on serine-196 and inhibited its protease activity
21. AKT1 up-regulates MTOR by phosphorylation.
  Evidence (PMID 15829723; Homo sapiens, skeletal muscle): Once phosphorylated, Akt can act on a broad spectrum of substrates that can influence cell survival and proliferation and protein synthesis (65). Phosphorylation of mTOR by Akt leads to mTOR activation (40, 52) and the subsequent activation of p70S6K
22. AKT1 acts, with unknown effect, on MTOR by phosphorylation at Ser2448 (RSRTRTDsYSAGQSV).
  Evidence (PMID 10910062; Homo sapiens): Although AKT phosphorylated mTOR at two COOH-terminal sites (Thr2446 and Ser2448) in vitro, Ser2448 was the major phosphorylation site in insulin-stimulated or -activated AKT-expressing human embryonic kidney cells. Transient transfection assays with mTOR mutants bearing Ala substitutions at Ser2448 and/or Thr2446 indicated that AKT-dependent mTOR phosphorylation was not essential for either PHAS-I phosphorylation or p70S6K activation in HEK cells.
23. AKT1 stabilizes XIAP by phosphorylation at Ser87 (VGRHRKVsPNCRFIN).
  Evidence (PMID 14645242; Homo sapiens, ovary cancer cell): Akt, including akt1 and akt2, interacts with and phosphorylates x-linked inhibitor of apoptosis protein (xiap) at residue serine-87 in vitro and in vivo. Phosphorylation of xiap by akt protects xiap from ubiquitination and degradation in response to cisplatin.
24. SNCA (Alpha-synuclein) up-regulates Lewy_body_formation (phenotype) (indirect).
  Evidence (PMID 12666095; Homo sapiens): A key observation linking alpha-synuclein to PD was the demonstration that it is one of the principal components of Lewy bodies. Furthermore, mutant isoforms of alpha-synuclein more readily oligomerize, and it has been suggested that its tendency to aggregate into misfolded structures may confer toxic properties to the protein.
25. SNCA up-regulates ER stress (stimulus) (indirect).
  Evidence (PMID 12666095; Homo sapiens): Furthermore, mutant isoforms of alpha-synuclein more readily oligomerize, and it has been suggested that its tendency to aggregate into misfolded structures may confer toxic properties to the protein.
26. CYCS (Cytochrome c) up-regulates the activity of CASP9 by binding.
  Evidence (PMID 9390557; Homo sapiens, HeLa cell): Caspase-9 and apaf-1 bind to each other via their respective nh2-terminal ced-3 homologous domains in the presence of cytochrome c and datp, an event that leads to caspase-9 activation.
27. ROS (stimulus) up-regulates the quantity of SNCA (indirect).
  Evidence (PMID 16000336; Homo sapiens): The increased concentration of neuronal alpha-synuclein and pigment in normal A9 neurons may already predispose these neurons to precipitate alpha-synuclein around pigment-associated lipid under oxidative conditions.
28. MTOR (Serine/threonine-protein kinase mTOR) down-regulates the activity of PRKN by phosphorylation at Ser127 (AVILHTDsRKDSPPA).
  Evidence (PMID 35191952; Homo sapiens, HEK-293T cell): MTOR phosphorylates PARK2 at Ser127 Through biochemical, mutational, and genetic studies, we identified PARK2 as a mTORC1 substrate. mTORC1 phosphorylates PARK2 at Ser127, which blocks its cellular ubiquitination activity, thereby hindering its tumor suppressor effect on eIF4B's stability.
29. MTOR up-regulates the activity of AKT1 by phosphorylation at Ser473 (RPHFPQFsYSASGTA); acting in mTORC2.
  Evidence (PMID 21157483; Homo sapiens): Mammalian TOR complex 1 (mTORC1) and mTORC2 exert their actions by regulating other important kinases, such as S6 kinase (S6K) and Akt.Recent findings have revealed novel important roles for mTORC2 in the phosphorylation of AGC kinase family members. mTORC2 phosphorylates and activates Akt, SGK, and PKC, which regulate cell survival, cell cycle progression and anabolism
  Evidence (PMID 21592956; Homo sapiens, blood platelet): Protein kinase B (PKB, Akt) is a Ser/Thr kinase involved in the regulation of cell survival, proliferation, and metabolism and is activated by dual phosphorylation on Thr(308) in the activation loop and Ser(473) in the hydrophobic motif. It plays a contributory role to platelet function, although little is known about its regulation. In this study, we investigated the role of the mammalian target of rapamycin complex (mTORC)-2 in Akt regulation using the recently identified small molecule ATP competitive mTOR inhibitors PP242 and Torin1.
  Evidence (PMID 15718470; Homo sapiens, HT-29 cell, A-549 cell): The rictor-mtor complex directly phosphorylated akt/pkb on ser473 in vitro and facilitated thr308 phosphorylation by pdk1
30. MTOR up-regulates the activity of MTOR by phosphorylation at Ser2481 (TVPESIHsFIGDGLV); acting in mTORC2; target in mTORC2.
  Evidence (PMID 10702316; Homo sapiens, T-lymphocyte): We report here the identification of a FRAP autophosphorylation site. This site, Ser-2481, is located in a hydrophobic region near the conserved carboxyl-terminal FRAP tail. We demonstrate that the COOH-terminal tail is required for FRAP kinase activity and for signaling to the translational regulator p70(s6k) (ribosomal subunit S6 kinase).
  Evidence (PMID 20022946; Mus musculus, NIH-3T3 cell): We have found that in HEK293 cells and 3T3-L1 adipocytes, insulin promotes both raptor- and rictor-associated mTOR Ser(P)-2481 in a wortmannin-sensitive manner. Thus, insulin signals via PI3K to promote both mTORC1- and mTORC2-associated mTOR Ser-2481 autophosphorylation.
31. CASP9 (Caspase-9) up-regulates the activity of CASP3 by cleavage.
  Evidence (PMID 9390557; Homo sapiens, HeLa cell): Activated caspase-9 in turn cleaves and activates caspase-3. Mutation of the active site of caspase-9 attenuated the activation of caspase-3 and cellular apoptotic response in vivo, indicating that caspase-9 is the most upstream member of the apoptotic protease cascade.
  Evidence (PMID 15657060; Homo sapiens): Following autoprocessing in the apoptosome, caspase-9 cleaves and activates caspase-3.
32. XIAP (E3 ubiquitin-protein ligase XIAP) destabilizes CASP9 by binding.
  Evidence (PMID 9545235; Homo sapiens, HEK-293 cell): IAPs block apoptotic events induced by caspase-8 and cytochrome c by direct inhibition of distinct caspasesThese findings demonstrate that IAPs can suppress different apoptotic pathways by inhibiting distinct caspases and identify pro-caspase-9 as a new target for IAP-mediated inhibition of apoptosis
  Evidence (PMID 11242052; Homo sapiens): A conserved XIAP-interaction motif in caspase-9 and Smac/DIABLO regulates caspase activity and apoptosis
  Evidence (PMID 12620238; in vitro): This paper reports the crystal structure of caspase-9 in an inhibitory complex with the third baculoviral iap repeat (bir3) of xiap at 2.4 a resolution. X-linked inhibitor-of-apoptosis protein (xiap) interacts with caspase-9 and inhibits its activity.
33. XIAP down-regulates the activity of CASP3 by binding.
  Evidence (PMID 11583623; Homo sapiens): Xiap is an endogenous inhibitor of caspase-3
  Evidence (PMID 10548111; Homo sapiens): The linker region located adjacent to the bir2 domain also participates in the binding of xiap to the effector caspases (-3 and -7).
34. XIAP destabilizes CASP3 by ubiquitination.
  Evidence (PMID 11447297; Homo sapiens): Xiap promotes the degradation of active-form caspase-3, but not procaspase-3, in living cells. Both the association of XIAP with caspase-3 and the RING finger domain of XIAP were essential for ubiquitination. XIAP promotes the degradation of caspase-3, which enhances its anti-apoptotic effect.
35. Lewy_body_formation (phenotype) up-regulates Apoptosis (phenotype) (indirect).
  Evidence (PMID 20479780; Homo sapiens, neuron): The genetic causes of PD seem to participate in con verging pathways to pathogenesis, but it is unclear whether all or only some of these pathways need to be activated for lewy body deposition and neuronal death to occur.
36. CASP3 (Caspase-3) down-regulates the activity of AKT1 by cleavage.
  Evidence (PMID 10579725; in vitro): P53 can inhibit the survival function of integrins by inducing the caspase-dependent cleavage and inactivation of the serine/threonine kinase akt/pkb;the involvement of caspase 3 in akt/pkb regulation was indicated by the ability of z-devd-fmk, a caspase 3 inhibitor, to block the alpha6beta4-associated reduction in akt/pkb levels in vivo, and by the ability of recombinant caspase 3 to promote the cleavage of akt/pkb in vitro
37. CASP3 up-regulates the activity of CASP9 by cleavage at Asp330 (LRTFDQLdAISSLPT).
  Evidence (PMID 15657060; Homo sapiens, U-937 cell): In turn, casp3 directs feedback cleavage of casp9 at asp-330 to generate p37 and p10 subunits.
  Evidence (PMID 14585074; Homo sapiens): Active caspase-3 itself is able to process its upstream , caspase-8 and caspase-9, establishing a self-amplifying loop of caspase activation
38. CASP3 up-regulates Apoptosis (phenotype) (indirect).
  Evidence (PMID 14585074; Homo sapiens): Caspase-3 is responsible for apoptosis execution

Genes: AKT1, CASP3, CASP9, CYCS, DNAJC14, HTRA2, LRRK2, MTOR, PINK1, PRKN, SNCA, UBC, UCHL1, XIAP